Regulator: mTORC1
Type: complex
Organism: Homo sapiens
Identifier: SIGNOR-C3
Members: MTOR, RPTOR, DEPTOR, AKT1S1, MLST8

Targets:
- mTORC1 (complex) increases the expression of ATP6V1A (indirect). PMID 21804531
- mTORC1 (complex) up-regulates Adipogenesis (phenotype) (indirect). PMID 19593385
- mTORC1 (complex) up-regulates Cell_growth (phenotype) (indirect). PMID 23863160
- mTORC1 (complex) up-regulates HIF1A (indirect). PMID 20670887
- mTORC1 (complex) up-regulates MYC (indirect). PMID 24856037
- mTORC1 (complex) increases the expression of PPARG (indirect). PMID 19593385
- mTORC1 (complex) up-regulates Proliferation (phenotype) (indirect). PMID 15829723, PMID 20508131
- mTORC1 (complex) up-regulates the activity of Skeletal_muscle_differentiation (phenotype) (indirect). PMID 25047835
- mTORC1 (complex) down-regulates Autophagy (phenotype) (indirect). PMID 23863160
- mTORC1 (complex) down-regulates the activity of Lysosome fusion (phenotype) (indirect). PMID 39000072
- mTORC1 (complex) up-regulates the activity of BTRC by phosphorylation. PMID 33861966
- mTORC1 (complex) up-regulates GRB10 by phosphorylation. PMID 21659604
- mTORC1 (complex) up-regulates ISCU by phosphorylation at Ser14. PMID 23508953
- mTORC1 (complex) up-regulates the activity of JMJD1C by phosphorylation at Thr505. PMID 32034158
- mTORC1 (complex) up-regulates the activity of NRBF2 by phosphorylation at Ser113, Ser120. PMID 28059666
- mTORC1 (complex) up-regulates the quantity of PIP4K2C by phosphorylation at Ser328, Ser324. PMID 25372051
- mTORC1 (complex) up-regulates the activity of RPS6K (protein family) by phosphorylation at Thr390. PMID 11914378
- mTORC1 (complex) up-regulates RPS6KB1 by phosphorylation at Thr412. PMID 10579915, PMID 10567431, PMID 15809305, PMID 17510057
- mTORC1 (complex) up-regulates the activity of RPS6KB1 by phosphorylation at Thr390. PMID 35318320, PMID 11914378
- mTORC1 (complex) up-regulates RPS6KB2 by phosphorylation. PMID 17510057
- mTORC1 (complex) up-regulates the activity of SGK1 by phosphorylation at Ser422. PMID 18570873
- mTORC1 (complex) up-regulates the activity of mTORC1 (complex) by phosphorylation. PMID 18372248
- mTORC1 (complex) down-regulates the activity of EEF2K by phosphorylation at Tyr69, Ser72, Ser74, Ser70. PMID 35513296
- mTORC1 (complex) down-regulates the activity of EIF4EBP1 by phosphorylation at Thr36, Thr70, Ser65, Thr37, Thr46, Thr45. PMID 9465032, PMID 17510057, PMID 12747827, PMID 23486913, PMID 20670887, PMID 10942774
- mTORC1 (complex) down-regulates MAF1 by phosphorylation at Ser68, Ser75, Ser60. PMID 20516213
- mTORC1 (complex) down-regulates the activity of TFEB by phosphorylation at Ser211, Ser142; acting in mTORC1. PMID 22692423, PMID 22343943
- mTORC1 (complex) down-regulates ULK1 by phosphorylation. PMID 19690328
- mTORC1 (complex) down-regulates the activity of ULK1/Atg13/Fip200 (complex) by phosphorylation. PMID 23863160
- mTORC1 (complex) represses the expression of APOB by translation regulation (indirect). PMID 23721961